Curated chemical-gene interactions, Comparative Toxicogenomics Database
Organism: Homo sapiens

Interactions in context:
- the compound inhibits the reaction [Homoharringtonine results in increased phosphorylation of CHUK protein] (PMID 31307525)
- the compound affects the reaction [Aconitine affects the expression of EP300 protein] (PMID 32234357)
- the compound inhibits the reaction [Aconitine results in increased expression of HES1 protein] (PMID 32234357)
- the compound inhibits the reaction [Aconitine results in increased expression of KDM5A protein] (PMID 32234357)
- the compound affects the reaction [Aconitine affects the expression of NOTCH1 protein] (PMID 32234357)
- the compound inhibits the reaction [Aconitine results in increased expression of NOTCH1 protein modified form] (PMID 32234357)
- the compound inhibits the reaction [Homoharringtonine results in increased expression of RELA protein] (PMID 31307525)
- the compound inhibits the reaction [Homoharringtonine results in increased expression of TP53 protein] (PMID 31307525)

Compound: crenigacestat (MeSH C000654634)
